Fenoterol
Mus musculus, Comparative Toxicogenomics Database, MeSH D005280

Fenoterol results in increased expression of mRNA:
- Nr4a3, Ppargc1a, Sik1 (PMID 34601065)
